# cis-2-methyl-5-isopropylhexa-2,5-dienoate-CoA ligase
KEGG reaction R06409

## Equation
cis-2-Methyl-5-isopropylhexa-2,5-dienoic acid + ATP + CoA <=> cis-2-Methyl-5-isopropylhexa-2,5-dienoyl-CoA + AMP + Diphosphate

## Compounds
* ATP (C00002, C10H16N5O13P3)
* CoA (C00010, C21H36N7O16P3S)
* Diphosphate (C00013, H4P2O7)
* AMP (C00020, C10H14N5O7P)
* cis-2-Methyl-5-isopropylhexa-2,5-dienoic acid (C11944, C10H16O2)
* cis-2-Methyl-5-isopropylhexa-2,5-dienoyl-CoA (C11946, C31H50N7O17P3S)

## Substrate-product pairs
* CoA / cis-2-Methyl-5-isopropylhexa-2,5-dienoyl-CoA (RC00004)
* cis-2-Methyl-5-isopropylhexa-2,5-dienoic acid / cis-2-Methyl-5-isopropylhexa-2,5-dienoyl-CoA (RC00978)

## Pathways
* Pinene, camphor and geraniol degradation (map00907)

## Enzymes
* (EC 6.2.1.-)
